Caption: Metabolic pathway of folic acid
Paper: Early cognizance of folic acid supplementation among pregnant women in the prevention of cleft lip and palate- a questionnaire study. Komagan Prabhu Nakkeeran, et al. J Oral Biol Craniofac Res. 2025;15(2). PMC11903814, F1
Pathway figure: Early cognizance of folic acid supplementation among pregnant women in the prevention of cleft lip and palate- a questionnaire study
